Drug group: Testosterone
KEGG drug group DG02006

## Class
  Hormonal agent

## Members
  D00327  Fluoxymesterone (JAN/USP/INN)
  D00408  Methyltestosterone (JP18/USP/INN)  <US>
  Testosterone
  D00075  Testosterone (JAN/USP)  <US>
  D00957  Testosterone cypionate (USP)  <US>
  D00958  Testosterone enanthate (JP18/USP)  <JP/US>
  D00959  Testosterone propionate (JP18/USP)
  D06085  Testosterone ketolaurate (USAN/INN)
  D06086  Testosterone phenylacetate (USAN)
  D06087  Testosterone undecanoate (USAN)  <US>
  D08573  Testosterone decanoate
  D08574  Testosterone phenylpropionate
